Caption: Diagram of the phenylalanine and tyrosine metabolic pathway highlighting enzymes and associated defects. A = Tyrosinemia type II, B = Tyrosinemia type III, C = AKU, D = Tyrosinemia type I. NTBC is shown at its site of action.
Paper: Ochronosis in a murine model of alkaptonuria is synonymous to that in the human condition. A.M. Taylor, et al. Osteoarthritis Cartilage. ;20(8):880-886. PMC3406176, F1
Pathway figure: Diagram of the phenylalanine and tyrosine metabolic pathway highlighting enzymes and associated defects
